EC 2.7.6.5: GTP diphosphokinase

Reaction catalysed:
- GTP + ATP = guanosine 3'-diphosphate 5'-triphosphate + AMP
Other names: GTP pyrophosphokinase; guanosine 3',5'-polyphosphate synthase; ppGpp synthetase I; stringent factor
Comments:
- GDP can also act as acceptor.
Class: Transferases (EC 2.-.-.-) > Transferring phosphorus-containing groups (EC 2.7.-.-) > Diphosphotransferases (EC 2.7.6.-)
Rhea reactions: GTP + ATP = guanosine 3'-diphosphate 5'-triphosphate + AMP (RHEA:22088)
Cofactors recorded on its proteins: Mn(2+) (4), Mg(2+) (3)
Pathways recorded on its proteins:
- Purine metabolism; ppGpp biosynthesis; ppGpp from GTP (27)
- Purine metabolism; ppGpp biosynthesis; ppGpp from GDP (4)

Swiss-Prot proteins (45 in 31 organisms):
- Arabidopsis thaliana (Mouse-ear cress): CRSH (Q84R11), RSH1 (F4JHA2), RSH1 (P0DKG8), RSH2 (Q9LVJ3), RSH2 (Q9M5P6), RSH3 (Q9SYH1), RSH3 (Q9M5P5)
- Bacillus subtilis (strain 168): relA (O54408), yjbM (O31611), ywaC (P39583)
- Brucella abortus (strain 2308): rsh (Q2YN11)
- Brucella abortus biovar 1 (strain 9-941): rsh (Q57E90)
- Brucella melitensis biotype 1 (strain ATCC 23456 / CCUG 17765 / NCTC 10094 / 16M): rsh (Q8YG65)
- Brucella ovis (strain ATCC 25840 / 63/290 / NCTC 10512): rsh (A5VPI9)
- Brucella suis biovar 1 (strain 1330): rsh (Q8CY42)
- Corynebacterium glutamicum (strain ATCC 13032 / DSM 20300 / JCM 1318 / BCRC 11384 / CCUG 27702 / LMG 3730 / NBRC 12168 / NCIMB 10025 / NRRL B-2784 / 534): relA (O87331)
- Escherichia coli (strain K12): relA (P0AG20), spoT (P0AG24)
- Escherichia coli O157:H7: relA (P0AG22)
- Escherichia coli O6:H1 (strain CFT073 / ATCC 700928 / UPEC): relA (P0AG21)
- Haemophilus influenzae (strain ATCC 51907 / DSM 11121 / KW20 / Rd): relA (P44644)
- Mycobacterium bovis (strain ATCC BAA-935 / AF2122/97): relA (P66015)
- Mycobacterium leprae (strain TN): relA (Q49640)
- Mycobacterium tuberculosis (strain ATCC 25618 / H37Rv): relA (P9WHG9)
- Mycobacterium tuberculosis (strain CDC 1551 / Oshkosh): relA (P9WHG8)
- Myxococcus xanthus: relA (O52177)
- Oryza sativa subsp. japonica (Rice): CRSH1 (Q6ATB4), CRSH2 (Q6ATB2), CRSH3 (Q75IS2), RSH1 (Q9AYT5), RSH2 (Q7XAP4), RSH3 (Q67UU0)
- Photobacterium angustum (strain S14 / CCUG 15956) (Vibrio sp. (strain S14 / CCUG 15956)): relA (P55133)
- Shigella flexneri: relA (P0AG23)
- Staphylococcus aureus: relA (P0A0F0)
- Staphylococcus aureus (strain MRSA252): relA (Q6GG70)
- Staphylococcus aureus (strain MSSA476): relA (Q6G8T5)
- Staphylococcus aureus (strain MW2): relA (P0A0E9)
- Staphylococcus aureus (strain Mu50 / ATCC 700699): relA (Q931Q4)
- Staphylococcus aureus (strain N315): relA (Q99TL8)
- Staphylococcus epidermidis (strain ATCC 12228 / FDA PCI 1200): relA (Q8CS97)
- Staphylococcus epidermidis (strain ATCC 35984 / DSM 28319 / BCRC 17069 / CCUG 31568 / BM 3577 / RP62A): relA (Q5HNR8)
- Streptococcus dysgalactiae subsp. equisimilis (Streptococcus equisimilis): relA (Q54089)
- Streptomyces antibioticus: relA (O85709)
- Streptomyces coelicolor (strain ATCC BAA-471 / A3(2) / M145): relA (P52560)
